MNXR149433: type 1 galactoside alpha-(1,2)-fucosyltransferase

Reaction: GDP + G00079 = GDP-L-fucose + Monofucosyllactoisooctaosylceramide
Not balanced or not checked.
Compounds:
- GDP (MNXM1103287; keggG:G10620)
- G00079 (MNXM9286; keggG:G00079)
- GDP-L-fucose (MNXM731357; keggG:G10615)
- Monofucosyllactoisooctaosylceramide (MNXM736117; keggG:G10511)
EC numbers: 2.4.1.69 (type 1 galactoside alpha-(1,2)-fucosyltransferase)

The same reaction in each source database:
- KEGG R06090: GDP-L-fucose + Monofucosyllactoisooctaosylceramide <=> GDP + G00079
